Pathway figure: Long-term recreational football training in successful aging
Paper: Long-Term Recreational Football Training and Health in Aging. Esther Imperlini, et al. Int J Environ Res Public Health. 2020 Mar;17(6):2087. PMC7143141, F1
Text mining of the figure suggests these Homo sapiens genes: TSC2, ATG12, NAMPT, MTOR, TFAM

Caption: Long-term recreational football training in successful aging. Long-term recreational football training induces muscle molecular over-expression of key markers involved in the mitochondrial biogenesis and oxidative metabolism pathways (AMPKα1/α2, PGC1α, TFAM, NAMPT and citrate synthase activity), in DNA repair promotion and senescence suppression (ERK1/2, AKT, mTOR and FoxM1) and in the protein quality control pathway (HSP70/90, LAMP-2A, Bcl-2, ATG5-ATG12, PSMD13) and Systemic, Metabolic, Cardiovascular and Musculo-skeletal Fitness in long-term recreational football-trained older subjects. Abbreviations: AMPKα1/α2, Protein kinase, AMP-activated, α 1/α 2; PGC1α, Peroxisome proliferator-activated receptor-gamma coactivator-1α; TFAM, Mitochondrial transcription factor A; NAMPT, Nicotinamide phosphoribosyltransferase; ERK1/2, Extracellular signal-regulated protein kinases 1 and 2; TSC2, tuberous sclerosis complex 2; mTOR, the mammalian target of rapamycin; AKT, protein kinase B; FOXO, class O of Forkhead transcription factors; FoxM1, Forkhead box protein M1; HSP, Heat Shock Proteins; LAMP-2A, lysosomal membrane type 2A protein complex; Bcl-2, anti-apoptotic B-cell lymphoma-2 protein; ATG5-ATG12, Autophagy Factors 5 and 12; PSMD13, non-ATPase subunit of the 19S regulatory complex. Adapted from Mancini et al., 2017, 2019 [,] and from Krustrup & Parnell, 2019 [].
